Protein-protein interaction network of hsa-miR-30a-5p-related DEGs
Bioinformatics analysis of prognostic value and prospective pathway signal of miR-30a in ovarian cancer. Weijia Lu, et al. J Ovarian Res. 2020;13:120. PMC7532093, F8

Protein-protein interaction network of hsa-miR-30a-5p-related DEGs. The lines represent interaction relationship between nodes. DEGs, differentially expressed genes. The line between the circle nodes represents the interaction between the two proteins linked by the line. Colored nodes:query proteins and first shell of interactors;white nodes:second shell of interactors;empty nodes:proteins of unknown 3D structure;filled nodes:some 3D structure is known or predicted.

Possible Homo sapiens genes, matched automatically to the figure's text: DCP2, OVOL2, PHACTR2, EYA2, GRHL2, CHKA, SIX4, LONRF1, E2F7, CCNE2, DTNA, DMD, HLF, VIM, TET2, CFL2, NCAM1, RAB3D, GATM, MAF, GLDC, PITPNM2, TIMP2, FZD2, FYN, RECK, JAK1, BCL2, RORA, SLC30A2, PRSS21, FER, RNF26, EDNRA, CPEB4, CELF2
